Dolastatin 10
KEGG compound C11280

## Properties
  Formula: C42H68N6O6S
  Exact mass: 784.4921
  Mol weight: 785.09

## Cross-references
  CAS: 110417-88-4
  PubChem: 13457
  KNApSAcK: C00044726 C00045865
  NIKKAJI: J359.711C
